4 reactions in ModelSEED biochemistry, ordered through shared intermediates.

1. trimethylamine-corrinoid protein Co-methyltransferase (rxn24612): H+ + (CH3)3N + MttC-Proteins <=> (CH3)2NH + Methylated-MttC-Proteins. EC 2.1.1.250
2. RXN-8103.c (rxn24613): CoM + Methylated-MttC-Proteins <=> H+ + Methyl CoM + MttC-Proteins. EC 2.1.1.247
3. unnamed reaction (rxn45673): H+ + (CH3)3N + MttC-Proteins <=> (CH3)2NH. EC 2.1.1.250
4. unnamed reaction (rxn48375): CoM + Methylated-MttC-Proteins <=> H+ + MttC-Proteins

The MetaCyc pathway above is methanogenesis from trimethylamine.
Classes: Anaerobic Respiration; ; Generation of Precursor Metabolite and Energy
Contained in: superpathway of methanogenesis; Methanogenesis